Hedgehog signaling pathway
The molecular features of lung cancer stem cells in dedifferentiation process-driven epigenetic alterations. Valentina Masciale, et al. J Biol Chem. 2024 Dec;300(12). PMC11714729, F3

Hedgehog signaling pathway. Activation of the HH-GLI signaling pathway occurs via the binding of HH ligands to the receptor Patched 1 (PTCH1), which unleashes the activity of the G-protein–coupled transmembrane receptor Smoothened (SMO). In this way, active state of SMO initiates a complex intracellular cascade leading to the activation of the three GLI transcription factors, the final effectors of the HH–GLI pathway. Hh, Hedgehog; SMO, smoothened

Automatic matches of the figure's words to Homo sapiens gene names (unchecked): SHH, SMO, SUFU, GLI1
